Selenocysteinyl-tRNA(Sec) biosynthesis in Cupriavidus necator (strain ATCC 17699 / DSM 428 / KCTC 22496 / NCIMB 10442 / H16 / Stanier 337) (Ralstonia eutropha)

Class: Aminoacyl-tRNA biosynthesis

Sub-pathway: L-seryl-tRNA(Sec) from L-serine and tRNA(Sec)
Step 1 of 1: Serine--tRNA ligase, gene serS (H16_A0764), UniProt Q0KDK9, EC 6.1.1.11
  tRNA(Ser) + L-serine + ATP = L-seryl-tRNA(Ser) + AMP + diphosphate + H(+) [RHEA:12292]
  tRNA(Sec) + L-serine + ATP = L-seryl-tRNA(Sec) + AMP + diphosphate + H(+) [RHEA:42580]
  Location: Cytoplasm
  Function: Catalyzes the attachment of serine to tRNA(Ser). Is also able to aminoacylate tRNA(Sec) with serine, to form the misacylated tRNA L-seryl-tRNA(Sec), which will be further converted into selenocysteinyl-tRNA(Sec).
  Evidence for the pathway: by sequence model
